#  3-keto-L-gulonate 6-phosphate decarboxylase (3-keto-L-gulonate-6-phosphate decarboxylase ulaD, ulaD, UniProt P39304)

Organism: Escherichia coli K-12
EC: 4.1.1.85
Copies in the complex: 2

## Reactions catalysed
3-keto-L-gulonate 6-phosphate + Hydrogen Ion => Xylulose 5-phosphate + Carbon dioxide

## Function
Involved in magnesium ion binding. Catalyzes the decarboxylation of 3-keto-L-gulonate-6-P into L-xylulose-5-P. Is involved in the anaerobic L-ascorbate utilization.